# SCF E3 ubiquitin ligase complex, FBXO47 variant
Organism: Homo sapiens
Complex Portal accession: CPX-8006
Also called: SCF-FBXO47 complex; CRL1-FBXO47 complex; SCF-FBX47 complex
Assembly: Heterotetramer

E3 ubiquitin ligase which catalyzes the transfer of ubiquitin from an E2 enzyme to a substrate bound to a substrate receptor by promoting the formation of an isopeptide bond between the Ub carboxy-terminus and specific lysine side chains on the substrate. SCF-FBXO47 target proteins include HOMAD1 (Q86X24) which plays a key role in meiotic progression.

Properties: The cullin protein (CUL1) acts as an assembly factor that provides a scaffold for assembly of a RING box-domain protein (RBX1), the adaptor protein (SKP1) and a substrate receptor. CUL1 consists of an N-terminal helical region that adopts a long stalk-like structure and binds the SKP1-F box protein, and a C-terminal globular domain that binds RBX1. CUL1 binds the SKP1-F box protein complex through the N-terminal portion of its first cullin repeat interacting with both SKP1 and the F-box motif

Gene Ontology: SCF ubiquitin ligase complex (GO:0019005); SCF-dependent proteasomal ubiquitin-dependent protein catabolic process (GO:0031146); ubiquitin binding (GO:0043130); ubiquitin protein ligase activity (GO:0061630)

Components:
1. RBX1 (E3 ubiquitin-protein ligase RBX1, UniProt P62877), 1 copy
2. SKP1 (S-phase kinase-associated protein 1, UniProt P63208), 1 copy
3. CUL1 (Cullin-1, UniProt Q13616), 1 copy
4. FBXO47 (F-box only protein 47, UniProt Q5MNV8), 1 copy

EC: 2.3.2.32
PDB structures: 1LDJ
Evidence: biological system reconstruction evidence based on inference from background scientific knowledge used in manual assertion (ECO:0005547)
References: PMID 34445249, PMID 15520277, PMID 35489071